Drug group: Nalmefene
KEGG drug group DG00998

Class
- Analgesic
- DG01586  Opioid receptor antagonist
- DG01587  Opioid receptor agonist/antagonist

Members
- D05111  Nalmefene (USAN/INN)
- D02104  Nalmefene hydrochloride  <US>
- D10812  Nalmefene hydrochloride hydrate (JAN)  <JP>

Comment
- ATC code: N07BB05
